Pathway figure: ADAM 17 and Epithelial-to-Mesenchymal Transition: The Evolving Story and Its Link to Fibrosis and Cancer
Paper: ADAM 17 and Epithelial-to-Mesenchymal Transition: The Evolving Story and Its Link to Fibrosis and Cancer. Margherita Sisto, et al. J Clin Med. 2021 Aug;10(15):3373. PMC8347979, F4
Automatic matches of the figure's words to Homo sapiens gene names (unchecked): SRC, ADAM17, MMP2, MMP9

Caption: A simplified representation of signalling pathways triggered by ADAM17 in diabetic nephropathy, gastric carcinoma and liver fibrosis. ADAM17 activation is required for high glucose (HG)-induced upregulation of the TGF-β1. HG also induces maturation of ADAM17 on the cell surface. Furthermore, FAK is identified as a central upstream regulator of HG-induced ADAM17 activation through its recruitment of both Src and PI3K, with subsequent phosphorylation of ADAM17. In addition, ADAM17, through an increase in MMP-2 and MMP-9 expression, induces EMT in gastric carcinoma cells. Finally, the role of ADAM17 in promoting EMT of HCC cells involves the activation of Notch signalling pathway, which occurs through Notch proteolytic cleavage.
